Gene list: WANG_MIR414
Species: Arabidopsis thaliana
Database: PlantGSEA
Description: Putative targets of miR414 by Wang et al. Prediction and identification of Arabidopsis thaliana microRNAs and their mRNA targets, Genome Biology 2004, 5:R65

Background: A class of eukaryotic non-coding RNAs termed microRNAs (miRNAs) interact with target mRNAs by sequence complementarity to regulate their expression. The low abundance of some miRNAs and their time- and tissue-specific expression patterns make experimental miRNA identification difficult. We present here a computational method for genome-wide prediction of Arabidopsis thaliana microRNAs and their target mRNAs. This method uses characteristic features of known plant miRNAs as criteria to search for miRNAs conserved between Arabidopsis and Oryza sativa. Extensive sequence complementarity between miRNAs and their target mRNAs is used to predict miRNA-regulated Arabidopsis transcripts. Results: Our prediction covered 63% of known Arabidopsis miRNAs and identified 83 new miRNAs. Evidence for the expression of 25 predicted miRNAs came from northern blots, their presence in the Arabidopsis Small RNA Project database, and massively parallel signature sequencing (MPSS) data. Putative targets functionally conserved between Arabidopsis and O. sativa were identified for most newly identified miRNAs. Independent microarray data showed that the expression levels of some mRNA targets anti-correlated with the accumulation pattern of their corresponding regulatory miRNAs. The cleavage of three target mRNAs by miRNA binding was validated in 5' RACE experiments. Conclusions:We identified new plant miRNAs conserved between Arabidopsis and O. sativa and report a wide range of transcripts as potential miRNA targets. Because MPSS data are generated from polyadenylated RNA molecules, our results suggest that at least some miRNA precursors are polyadenylated at certain stages. The broad range of putative miRNA targets indicates that miRNAs participate in the regulation of a variety of biological processes.
Authors: Liming Lai and Xijin Ge
Collection: miRNA

Genes (16):
AT5G41840, NAP1;1, AT2G44130, AT5G41630, CHR24, AT4G02740, NAP1;3, NAP1;2, CHR38, ATRX, AT1G15670, AT1G48400, AT1G20920, DRH1, AT1G50410, AT2G16220
